# translation initiation factor 2A
KEGG ortholog K15026
Symbol: EIF2A

Functional classification:
* KEGG Orthology (KO) > Brite Hierarchies > Protein families: genetic information processing > Messenger RNA biogenesis
* KEGG Orthology (KO) > Brite Hierarchies > Protein families: genetic information processing > Translation factors
* Messenger RNA biogenesis > Eukaryotic type > mRNA surveillance and transport factors > mRNA cycle factors > Stress granule specific factors
* Translation factors > Eukaryotic type > Initiation factors > eIF-2A

Genes in model organisms:
* Homo sapiens (human): EIF2A
* Mus musculus (house mouse): Eif2a
* Drosophila melanogaster (fruit fly): eIF2A
* Caenorhabditis elegans (nematode): eif-2A
* Saccharomyces cerevisiae (budding yeast): YGR054W
* Arabidopsis thaliana (thale cress): AT1G73180
* Rattus norvegicus (rat): Eif2a
* Danio rerio (zebrafish): eif2a
* Schizosaccharomyces pombe (fission yeast): eif21
* Oryza sativa japonica (Japanese rice): 4329922

Cross-references:
* COG: COG5354
* GO: 0003743

References:
* Zoll WL et al. Characterization of mammalian eIF2A and identification of the yeast homolog. J Biol Chem 277:37079-87 (2002) doi:10.1074/jbc.M207109200
